Hydrolysis: reactions of human microbiome metabolites

Source: MiMeDB, the Microbial Metabolites Database

Reactions (main precursor => main product):
PC(18:3(6Z,9Z,12Z)/20:1(11Z)) => 11Z-Eicosenoic acid; enzyme: Lipid droplet phospholipase 1; found in 1 microbe; source RHEA
PC(18:3(9Z,12Z,15Z)/20:1(11Z)) => 11Z-Eicosenoic acid; enzyme: Lipid droplet phospholipase 1; found in 1 microbe; source RHEA
PC(18:4(6Z,9Z,12Z,15Z)/20:1(11Z)) => 11Z-Eicosenoic acid; enzyme: Lipid droplet phospholipase 1; found in 1 microbe; source RHEA
PC(20:1(11Z)/20:1(11Z)) => 11Z-Eicosenoic acid; enzyme: Lipid droplet phospholipase 1; found in 1 microbe; source RHEA
PC(20:2(11Z,14Z)/20:1(11Z)) => 11Z-Eicosenoic acid; enzyme: Lipid droplet phospholipase 1; found in 1 microbe; source RHEA
PC(20:3(5Z,8Z,11Z)/20:1(11Z)) => 11Z-Eicosenoic acid; enzyme: Lipid droplet phospholipase 1; found in 1 microbe; source RHEA
PC(20:3(8Z,11Z,14Z)/20:1(11Z)) => 11Z-Eicosenoic acid; enzyme: Lipid droplet phospholipase 1; found in 1 microbe; source RHEA
PC(20:4(5Z,8Z,11Z,14Z)/20:1(11Z)) => 11Z-Eicosenoic acid; enzyme: Lipid droplet phospholipase 1; found in 1 microbe; source RHEA
PC(20:4(8Z,11Z,14Z,17Z)/20:1(11Z)) => 11Z-Eicosenoic acid; enzyme: Lipid droplet phospholipase 1; found in 1 microbe; source RHEA
PC(22:0/20:1(11Z)) => 11Z-Eicosenoic acid; enzyme: Lipid droplet phospholipase 1; found in 1 microbe; source RHEA
PC(22:1(13Z)/20:1(11Z)) => 11Z-Eicosenoic acid; enzyme: Lipid droplet phospholipase 1; found in 1 microbe; source RHEA
PC(14:0/20:3(8Z,11Z,14Z)) => Dihomo-gamma-linolenic acid; enzyme: Lipid droplet phospholipase 1; found in 1 microbe; source RHEA
PC(14:1(9Z)/20:3(8Z,11Z,14Z)) => Dihomo-gamma-linolenic acid; enzyme: Lipid droplet phospholipase 1; found in 1 microbe; source RHEA
PC(16:0/20:3(8Z,11Z,14Z)) => Dihomo-gamma-linolenic acid; enzyme: Lipid droplet phospholipase 1; found in 1 microbe; source RHEA
PC(16:1(9Z)/20:3(8Z,11Z,14Z)) => Dihomo-gamma-linolenic acid; enzyme: Lipid droplet phospholipase 1; found in 1 microbe; source RHEA
PC(18:0/20:3(8Z,11Z,14Z)) => Dihomo-gamma-linolenic acid; enzyme: Lipid droplet phospholipase 1; found in 1 microbe; source RHEA
PC(18:1(11Z)/20:3(8Z,11Z,14Z)) => Dihomo-gamma-linolenic acid; enzyme: Lipid droplet phospholipase 1; found in 1 microbe; source RHEA
PC(18:1(9Z)/20:3(8Z,11Z,14Z)) => Dihomo-gamma-linolenic acid; enzyme: Lipid droplet phospholipase 1; found in 1 microbe; source RHEA
PC(18:2(9Z,12Z)/20:3(8Z,11Z,14Z)) => Dihomo-gamma-linolenic acid; enzyme: Lipid droplet phospholipase 1; found in 1 microbe; source RHEA
PC(18:3(6Z,9Z,12Z)/20:3(8Z,11Z,14Z)) => Dihomo-gamma-linolenic acid; enzyme: Lipid droplet phospholipase 1; found in 1 microbe; source RHEA
PC(18:3(9Z,12Z,15Z)/20:3(8Z,11Z,14Z)) => Dihomo-gamma-linolenic acid; enzyme: Lipid droplet phospholipase 1; found in 1 microbe; source RHEA
PC(20:0/20:3(8Z,11Z,14Z)) => Dihomo-gamma-linolenic acid; enzyme: Lipid droplet phospholipase 1; found in 1 microbe; source RHEA
PC(20:1(11Z)/20:3(8Z,11Z,14Z)) => Dihomo-gamma-linolenic acid; enzyme: Lipid droplet phospholipase 1; found in 1 microbe; source RHEA
PC(20:2(11Z,14Z)/20:3(8Z,11Z,14Z)) => Dihomo-gamma-linolenic acid; enzyme: Lipid droplet phospholipase 1; found in 1 microbe; source RHEA
PC(22:1(13Z)/20:3(8Z,11Z,14Z)) => Dihomo-gamma-linolenic acid; enzyme: Lipid droplet phospholipase 1; found in 1 microbe; source RHEA
PC(18:0/16:1(9Z)) => Palmitoleic acid; enzyme: Lipid droplet phospholipase 1; found in 1 microbe; source RHEA
PC(18:1(11Z)/16:1(9Z)) => Palmitoleic acid; enzyme: Lipid droplet phospholipase 1; found in 1 microbe; source RHEA
PC(18:1(9Z)/16:1(9Z)) => Palmitoleic acid; enzyme: Lipid droplet phospholipase 1; found in 1 microbe; source RHEA
PC(18:2(9Z,12Z)/16:1(9Z)) => Palmitoleic acid; enzyme: Lipid droplet phospholipase 1; found in 1 microbe; source RHEA
PC(18:3(6Z,9Z,12Z)/16:1(9Z)) => Palmitoleic acid; enzyme: Lipid droplet phospholipase 1; found in 1 microbe; source RHEA
PC(18:3(9Z,12Z,15Z)/16:1(9Z)) => Palmitoleic acid; enzyme: Lipid droplet phospholipase 1; found in 1 microbe; source RHEA
PC(20:0/16:1(9Z)) => Palmitoleic acid; enzyme: Lipid droplet phospholipase 1; found in 1 microbe; source RHEA
PC(20:1(11Z)/16:1(9Z)) => Palmitoleic acid; enzyme: Lipid droplet phospholipase 1; found in 1 microbe; source RHEA
PC(20:2(11Z,14Z)/16:1(9Z)) => Palmitoleic acid; enzyme: Lipid droplet phospholipase 1; found in 1 microbe; source RHEA
PC(20:3(5Z,8Z,11Z)/16:1(9Z)) => Palmitoleic acid; enzyme: Lipid droplet phospholipase 1; found in 1 microbe; source RHEA
PC(20:3(8Z,11Z,14Z)/16:1(9Z)) => Palmitoleic acid; enzyme: Lipid droplet phospholipase 1; found in 1 microbe; source RHEA
PC(20:4(5Z,8Z,11Z,14Z)/16:1(9Z)) => Palmitoleic acid; enzyme: Lipid droplet phospholipase 1; found in 1 microbe; source RHEA
PC(20:4(8Z,11Z,14Z,17Z)/16:1(9Z)) => Palmitoleic acid; enzyme: Lipid droplet phospholipase 1; found in 1 microbe; source RHEA
PC(20:5(5Z,8Z,11Z,14Z,17Z)/16:1(9Z)) => Palmitoleic acid; enzyme: Lipid droplet phospholipase 1; found in 1 microbe; source RHEA
PC(22:2(13Z,16Z)/16:1(9Z)) => Palmitoleic acid; enzyme: Lipid droplet phospholipase 1; found in 1 microbe; source RHEA
PC(24:1(15Z)/16:1(9Z)) => Palmitoleic acid; enzyme: Lipid droplet phospholipase 1; found in 1 microbe, among them Saccharomyces cerevisiae; source RHEA
PC(14:0/22:5(7Z,10Z,13Z,16Z,19Z)) => Docosapentaenoic acid (22n-3); enzyme: Lipid droplet phospholipase 1; found in 1 microbe; source RHEA
PC(16:0/22:5(7Z,10Z,13Z,16Z,19Z)) => Docosapentaenoic acid (22n-3); enzyme: Lipid droplet phospholipase 1; found in 1 microbe; source RHEA
PC(16:1(9Z)/22:5(7Z,10Z,13Z,16Z,19Z)) => Docosapentaenoic acid (22n-3); enzyme: Lipid droplet phospholipase 1; found in 1 microbe; source RHEA
PC(18:0/22:5(7Z,10Z,13Z,16Z,19Z)) => Docosapentaenoic acid (22n-3); enzyme: Lipid droplet phospholipase 1; found in 1 microbe; source RHEA
PC(14:1(9Z)/22:5(7Z,10Z,13Z,16Z,19Z)) => Docosapentaenoic acid (22n-3); enzyme: Lipid droplet phospholipase 1; found in 1 microbe; source RHEA
PC(14:0/14:1(11Z)) => LysoPC(14:0/0:0); enzyme: Lipid droplet phospholipase 1; found in 1 microbe; source RHEA
PC(14:0/15:1(11Z)) => LysoPC(14:0/0:0); enzyme: Lipid droplet phospholipase 1; found in 1 microbe; source RHEA
PC(14:0/15:1(9Z)) => LysoPC(14:0/0:0); enzyme: Lipid droplet phospholipase 1; found in 1 microbe; source RHEA
PC(14:0/16:0) => LysoPC(14:0/0:0); enzyme: Lipid droplet phospholipase 1; found in 1 microbe; source RHEA
PC(14:0/16:1(11Z)) => LysoPC(14:0/0:0); enzyme: Lipid droplet phospholipase 1; found in 1 microbe; source RHEA
PC(14:0/16:1(9Z)) => LysoPC(14:0/0:0); enzyme: Lipid droplet phospholipase 1; found in 1 microbe; source RHEA
PC(14:0/18:0) => LysoPC(14:0/0:0); enzyme: Lipid droplet phospholipase 1; found in 1 microbe; source RHEA
PC(14:0/18:1(11Z)) => LysoPC(14:0/0:0); enzyme: Lipid droplet phospholipase 1; found in 1 microbe; source RHEA
PC(14:0/18:1(9Z)) => LysoPC(14:0/0:0); enzyme: Lipid droplet phospholipase 1; found in 1 microbe; source RHEA
PC(14:0/20:1(13Z)) => LysoPC(14:0/0:0); enzyme: Lipid droplet phospholipase 1; found in 1 microbe; source RHEA
PC(14:0/20:2(11Z,14Z)) => LysoPC(14:0/0:0); enzyme: Lipid droplet phospholipase 1; found in 1 microbe; source RHEA
PC(14:0/20:3(5Z,8Z,11Z)) => LysoPC(14:0/0:0); enzyme: Lipid droplet phospholipase 1; found in 1 microbe; source RHEA
PC(14:0/20:4(8Z,11Z,14Z,17Z)) => LysoPC(14:0/0:0); enzyme: Lipid droplet phospholipase 1; found in 1 microbe; source RHEA
PC(14:0/22:1(11Z)) => LysoPC(14:0/0:0); enzyme: Lipid droplet phospholipase 1; found in 1 microbe; source RHEA
PC(14:0/22:1(13Z)) => LysoPC(14:0/0:0); enzyme: Lipid droplet phospholipase 1; found in 1 microbe; source RHEA
PC(14:0/22:1(9Z)) => LysoPC(14:0/0:0); enzyme: Lipid droplet phospholipase 1; found in 1 microbe; source RHEA
PC(14:0/22:2(13Z,16Z)) => LysoPC(14:0/0:0); enzyme: Lipid droplet phospholipase 1; found in 1 microbe; source RHEA
PC(14:0/22:4(7Z,10Z,13Z,16Z)) => LysoPC(14:0/0:0); enzyme: Lipid droplet phospholipase 1; found in 1 microbe; source RHEA
PC(14:0/22:5(4Z,7Z,10Z,13Z,16Z)) => LysoPC(14:0/0:0); enzyme: Lipid droplet phospholipase 1; found in 1 microbe; source RHEA
PC(16:0/16:0) => LysoPC(16:0/0:0); enzyme: Lipid droplet phospholipase 1; found in 1 microbe; source RHEA
PC(16:0/16:1(11Z)) => LysoPC(16:0/0:0); enzyme: Lipid droplet phospholipase 1; found in 1 microbe; source RHEA
PC(16:0/16:1(9Z)) => LysoPC(16:0/0:0); enzyme: Lipid droplet phospholipase 1; found in 1 microbe; source RHEA
PC(16:0/18:0) => LysoPC(16:0/0:0); enzyme: Lipid droplet phospholipase 1; found in 1 microbe; source RHEA
PC(16:0/18:1(11Z)) => LysoPC(16:0/0:0); enzyme: Lipid droplet phospholipase 1; found in 1 microbe; source RHEA
PC(16:0/18:1(9Z)) => LysoPC(16:0/0:0); enzyme: Lipid droplet phospholipase 1; found in 1 microbe; source RHEA
PC(16:0/18:2(9Z,12Z)) => LysoPC(16:0/0:0); enzyme: Lipid droplet phospholipase 1; found in 1 microbe; source RHEA
PC(16:0/18:4(6Z,9Z,12Z,15Z)) => LysoPC(16:0/0:0); enzyme: Lipid droplet phospholipase 1; found in 1 microbe; source RHEA
PC(16:0/20:1(13Z)) => LysoPC(16:0/0:0); enzyme: Lipid droplet phospholipase 1; found in 1 microbe; source RHEA
PC(16:0/20:2(11Z,14Z)) => LysoPC(16:0/0:0); enzyme: Lipid droplet phospholipase 1; found in 1 microbe; source RHEA
PC(16:0/20:3(5Z,8Z,11Z)) => LysoPC(16:0/0:0); enzyme: Lipid droplet phospholipase 1; found in 1 microbe; source RHEA
PC(16:0/20:4(8Z,11Z,14Z,17Z)) => LysoPC(16:0/0:0); enzyme: Lipid droplet phospholipase 1; found in 1 microbe; source RHEA
PC(16:0/22:4(7Z,10Z,13Z,16Z)) => LysoPC(16:0/0:0); enzyme: Lipid droplet phospholipase 1; found in 1 microbe; source RHEA
PC(16:0/22:5(4Z,7Z,10Z,13Z,16Z)) => LysoPC(16:0/0:0); enzyme: Lipid droplet phospholipase 1; found in 1 microbe; source RHEA
PC(16:0/22:6(4Z,7Z,10Z,13Z,16Z,19Z)) => LysoPC(16:0/0:0); enzyme: Lipid droplet phospholipase 1; found in 1 microbe; source RHEA